Regulon: IscR regulon
Species: Vibrio fischeri ES114
Database: RegPrecise 3
Biological process: Iron-sulfur cluster biogenesis
Effector: Iron-sulfur cluster redox state
Regulator family: Rrf2
Regulator locus tag: VF_0616
Regulog: IscR - Vibrionales
Regulator type: Transcription factor
Regulation mode: activator (repressor)
Size: 10 genes in 3 operons
Method: comparative genomics reconstruction; positions are relative to the first gene's start codon

Regulated operons:
Operon nfuA
  Site: TAATCATACTAAATTAGTCAGGTAT at -30 (score 4.9)
  nfuA (VF_2461): NfuA Fe-S protein maturation
Operon iscR-iscS-iscU-iscA-hscB-hscA-fdx-yfhJ
  Sites: GTACTTGACTAAAATAGTAGGATAA at -94 (score 6.3); ATACTTGACCAAAATAGTCAGGTAT at -69 (score 7.4)
  iscR (VF_0616): Iron-sulfur cluster regulator IscR
  iscS (VF_0617): Cysteine desulfurase (EC 2.8.1.7), IscS subfamily
  iscU (VF_0618): Iron-sulfur cluster assembly scaffold protein IscU
  iscA (VF_0619): Iron binding protein IscA for iron-sulfur cluster assembly
  hscB (VF_0620): Chaperone protein HscB
  hscA (VF_0621): Chaperone protein HscA
  fdx (VF_0622): ferredoxin, 2Fe-2S type, ISC system
  yfhJ (VF_0623): putative Fe-S cluster assembly protein
Operon erpA
  Site: ATACTTGAATGAAACAGTCAGGTAT at -75 (score 7)
  erpA (VF_2134): ErpA, essential respiratory protein A / probable iron binding protein from the HesB_IscA_SufA family
